Target: APOLD1
Organism: Homo sapiens
Identifier: Q96LR9
Protein name: Apolipoprotein L domain-containing protein 1

Regulation collected from pathway and interaction resources:
1. EPAS1 (Endothelial PAS domain-containing protein 1) regulates transcription of APOLD1 [PAZAR; PMID 20061373]
2. FOXP3 (Forkhead box protein P3) regulates transcription of APOLD1 [HTRIdb; PMID 20554955]

Intercellular roles and location: ecm, intracellular, plasma membrane, transmembrane